UMP biosynthesis via de novo pathway in Xylella fastidiosa (strain Temecula1 / ATCC 700964)

Class: Pyrimidine metabolism

Sub-pathway: (S)-dihydroorotate from bicarbonate
Step 1 of 3: Carbamoyl phosphate synthase small chain, gene carA (PD_0398), UniProt Q87EB9, EC 6.3.5.5
  hydrogencarbonate + L-glutamine + 2 ATP + H2O = carbamoyl phosphate + L-glutamate + 2 ADP + phosphate + 2 H(+) [RHEA:18633]
  L-glutamine + H2O = L-glutamate + NH4(+) [RHEA:15889]
  Function: Small subunit of the glutamine-dependent carbamoyl phosphate synthetase (CPSase). CPSase catalyzes the formation of carbamoyl phosphate from the ammonia moiety of glutamine, carbonate, and phosphate donated by ATP, constituting the first step of 2 biosynthetic pathways, one leading to arginine and/or urea and the other to pyrimidine nucleotides. The small subunit (glutamine amidotransferase) binds and cleaves glutamine to supply the large subunit with the substrate ammonia.
  Evidence for the pathway: by sequence model
Step 1 of 3: Carbamoyl phosphate synthase large chain, gene carB (PD_0399), UniProt Q87EB8, EC 6.3.4.16, 6.3.5.5
  hydrogencarbonate + L-glutamine + 2 ATP + H2O = carbamoyl phosphate + L-glutamate + 2 ADP + phosphate + 2 H(+) [RHEA:18633]
  hydrogencarbonate + NH4(+) + 2 ATP = carbamoyl phosphate + 2 ADP + phosphate + 2 H(+) [RHEA:18029]
  Cofactors: Mg(2+), Mn(2+)
  Function: Large subunit of the glutamine-dependent carbamoyl phosphate synthetase (CPSase). CPSase catalyzes the formation of carbamoyl phosphate from the ammonia moiety of glutamine, carbonate, and phosphate donated by ATP, constituting the first step of 2 biosynthetic pathways, one leading to arginine and/or urea and the other to pyrimidine nucleotides. The large subunit (synthetase) binds the substrates ammonia (free or transferred from glutamine from the small subunit), hydrogencarbonate and ATP and carries out an ATP-coupled ligase reaction, activating hydrogencarbonate by forming carboxy phosphate which reacts with ammonia to form carbamoyl phosphate.
  Evidence for the pathway: by sequence model
Step 2 of 3: Aspartate carbamoyltransferase catalytic subunit, gene pyrB (PD_1274), UniProt Q87C22, EC 2.1.3.2
  carbamoyl phosphate + L-aspartate = N-carbamoyl-L-aspartate + phosphate + H(+) [RHEA:20013]
  Evidence for the pathway: by sequence model

Sub-pathway: orotate from (S)-dihydroorotate (quinone route)
Step 1 of 1: Dihydroorotate dehydrogenase (quinone), gene pyrD (PD_1952), UniProt Q87A77, EC 1.3.5.2
  (S)-dihydroorotate + a quinone = orotate + a quinol [RHEA:30187]
  Cofactors: FMN
  Location: Cell membrane; Peripheral membrane protein
  Evidence for the pathway: by sequence model

Sub-pathway: UMP from orotate
Step 1 of 2: Orotate phosphoribosyltransferase, gene pyrE (PD_0122), UniProt Q87F16, EC 2.4.2.10
  orotidine 5'-phosphate + diphosphate = orotate + 5-phospho-alpha-D-ribose 1-diphosphate [RHEA:10380]
  Cofactors: Mg(2+)
  Evidence for the pathway: by sequence model
Step 2 of 2: Orotidine 5'-phosphate decarboxylase, gene pyrF (PD_0025), UniProt Q87FA3, EC 4.1.1.23
  orotidine 5'-phosphate + H(+) = UMP + CO2 [RHEA:11596]
  Function: Catalyzes the decarboxylation of orotidine 5'-monophosphate (OMP) to uridine 5'-monophosphate (UMP).
  Evidence for the pathway: by sequence model
